Reaction catalysed:
- Preferential cleavage: Glu-|-Xaa, Asp-|-Xaa

Swiss-Prot proteins (12 in 12 organisms):
- Bacillus licheniformis (strain ATCC 14580 / DSM 13 / JCM 2505 / CCUG 7422 / NBRC 12200 / NCIMB 9375 / NCTC 10341 / NRRL NRS-1264 / Gibson 46): blaSE (P80057)
- Staphylococcus aureus: sspA (P0C1U8)
- Staphylococcus aureus (strain COL): sspA (Q5HH35)
- Staphylococcus aureus (strain MRSA252): sspA (Q6GI34)
- Staphylococcus aureus (strain MSSA476): sspA (Q6GAG4)
- Staphylococcus aureus (strain MW2): sspA (Q8NX98)
- Staphylococcus aureus (strain Mu50 / ATCC 700699): sspA (Q99V45)
- Staphylococcus aureus (strain N315): sspA (Q7A6A6)
- Staphylococcus aureus (strain NCTC 8325 / PS 47): sspA (Q2FZL2)
- Staphylococcus epidermidis: gseA (P0C0Q1)
- Staphylococcus epidermidis (strain ATCC 12228 / FDA PCI 1200): gseA (P0C0Q2)
- Staphylococcus epidermidis (strain ATCC 35984 / DSM 28319 / BCRC 17069 / CCUG 31568 / BM 3577 / RP62A): gseA (Q5HN75)

This is EC 3.4.21.19, glutamyl endopeptidase.
Other names: endoproteinase Glu-C; protease V8; staphylococcal serine proteinase; V8 proteinase
Class: Hydrolases (EC 3.-.-.-) > Acting on peptide bonds (peptidases) (EC 3.4.-.-) > Serine endopeptidases (EC 3.4.21.-)
Comments:
- In appropriate buffer the specificity is restricted to Glu-|-Xaa.
- Bonds involving bulky side-chains of hydrophobic amino acids are cleaved at a lower rate.
- Belongs to peptidase family S1B.
